UMP biosynthesis via salvage pathway in Lachancea kluyveri (Yeast) (Saccharomyces kluyveri)

Class: Pyrimidine metabolism

Sub-pathway: UMP from uracil
Step 1 of 1: Uracil phosphoribosyltransferase, gene FUR1, UniProt A5H0J4, EC 2.4.2.9
  UMP + diphosphate = 5-phospho-alpha-D-ribose 1-diphosphate + uracil [RHEA:13017]
  Cofactors: Mg(2+)
  Regulation: Allosterically activated by GTP.
